ilicicolin B (cpd38787) in ModelSEED biochemistry

formula C23H32O3, charge 0; SMILES CC(C)=CCC/C(C)=C/CC/C(C)=C/Cc1c(O)cc(C)c(C=O)c1O; InChIKey QAPOXOGEDXIOHD-VZRGJMDUSA-N

Synonyms: 2,4-dihydroxy-6-methyl-3-((2E,6E)-3,7,11-trimethyl-2,6,10-dodecatrien-1-yl)benzaldehyde; 2,4-dihydroxy-6-methyl-3-[(2E,6E)-3,7,11-trimethyldodeca-2,6,10-trien-1-yl]benzaldehyde; 6-methyl-3-(3,7,11-trimethyl-2,6,10-dodecatrienyl)-beta-resorcylaldehyde

ChEBI 146153

Formed in:
- ATP + 2 H+ + Donor-H2 + ilicicolinate B <=> PPi + AMP + Sulfur-Acceptors + ilicicolin B (rxn55392)
Consumed in:
- O2 + Cl- + FADH2 + ilicicolin B => 2 H2O + FAD + ilicicolin A (rxn55393)